Organism: Burkholderia mallei (strain ATCC 23344)

Member: Anhydro-N-acetylmuramic acid kinase, gene anmK (BMA2347), UniProt Q62HB5, EC 2.7.1.170
  1,6-anhydro-N-acetyl-beta-muramate + ATP + H2O = N-acetyl-D-muramate 6-phosphate + ADP + H(+) [RHEA:24952]
  Function: Catalyzes the specific phosphorylation of 1,6-anhydro-N-acetylmuramic acid (anhMurNAc) with the simultaneous cleavage of the 1,6-anhydro ring, generating MurNAc-6-P. Is required for the utilization of anhMurNAc either imported from the medium or derived from its own cell wall murein, and thus plays a role in cell wall recycling.
  Evidence for the pathway: by sequence model

Pathway: peptidoglycan recycling (cell wall biogenesis) in Burkholderia mallei (strain ATCC 23344).
